MNXR114291: L-serine:NAD+ 3-oxidoreductase

Reaction: NADH (MNXM10) + CO2 (MNXM13) + aminoacetaldehyde (MNXM2212) = L-serine (MNXM737787) + NAD(+) (MNXM8)
Mass and charge balanced.
Compounds:
- NADH (MNXM10; chebi:57945), C21H27N7O14P2, charge -2, SMILES NC(=O)C1=CN([C@@H]2O[C@H](COP(=O)([O-])OP(=O)([O-])OC[C@H]3O[C@@H](N4C=NC5=C4N=CN=C5N)[C@H](O)[C@@H]3O)[C@@H](O)[C@H]2O)C=CC1
- CO2 (MNXM13; chebi:16526), CO2, charge 0, SMILES O=C=O
- aminoacetaldehyde (MNXM2212; chebi:58213), C2H6NO, charge 1, SMILES [NH3+]CC=O
- L-serine (MNXM737787; chebi:33384), C3H7NO3, charge 0, SMILES [NH3+][C@@H](CO)C(=O)[O-]
- NAD(+) (MNXM8; chebi:57540), C21H26N7O14P2, charge -1, SMILES NC(=O)C1=CC=C[N+]([C@@H]2O[C@H](COP(=O)([O-])OP(=O)([O-])OC[C@H]3O[C@@H](N4C=NC5=C4N=CN=C5N)[C@H](O)[C@@H]3O)[C@@H](O)[C@H]2O)=C1
EC numbers: 1.1.1.387 (L-serine 3-dehydrogenase (NAD(+)))

The same reaction in each source database:
- KEGG R10986 (L-serine:NAD+ 3-oxidoreductase): L-Serine + NAD+ <=> Aminoacetaldehyde + CO2 + NADH + H+
- MetaCyc RXN-16008: L-serine + NAD+ => 2-aminoacetaldehyde + NADH + CO2
- Rhea 43628: L-serine + NAD(+) = aminoacetaldehyde + CO2 + NADH
- ModelSEED rxn48484: NAD + L-Serine = NADH + CO2 + Aminoacetaldehyde
